Organism: Homo sapiens
Source: CORUM
Cell line: HEK-293 cells
Purification: two hybrid; coimmunoprecipitation
Reference: PMID 12724327

Subunits (2):
- GIPC1 (GIPC PDZ domain containing family member 1): PDZ domain-containing protein GIPC1
- ADRB1 (adrenoceptor beta 1): Beta-1 adrenergic receptor

Complex: ADRB1-GIPC1 complex
GIPC can regulate beta1-adrenergic receptor-stimulated, Gi-mediated, ERK activation while having no effect on receptor internalization or Gs-mediated cAMP signaling (PMID: 12724327).
Functions: G protein-coupled receptor signaling pathway; regulation of ERK1 and ERK2 cascade; adrenergic receptor signaling pathway
